# Cobalamin regulon

Organism: Shewanella sp W3-18-1
Source: RegPrecise 3
Regulator type: RNA regulatory element
Size: 8 genes in 2 operons
Method: comparative genomics reconstruction; positions are relative to the first gene's start codon

Regulated operons:
- btuD-btuC-cobT-cobS-cobU-cbiP-btuR. Element: ATAACGTCGCAGAAA... at -339 (score 60.7). Genes: btuD (Sputw3181_0984): Vitamin B12 ABC transporter, ATPase component BtuD; btuC (Sputw3181_0985): Vitamin B12 ABC transporter, permease component BtuC; cobT (Sputw3181_0986): Nicotinate-nucleotide--dimethylbenzimidazole phosphoribosyltransferase (EC 2.4.2.21); cobS (Sputw3181_0987): Cobalamin synthase; cobU (Sputw3181_0988): Adenosylcobinamide-phosphate guanylyltransferase (EC 2.7.7.62); cbiP (Sputw3181_0989): Cobyric acid synthase; btuR (Sputw3181_0990): Cob(I)alamin adenosyltransferase (EC 2.5.1.17).
- btuB. Element: TTTAGTCAACCTTCT... at -341 (score 73.2). Genes: btuB (Sputw3181_0767): Outer membrane vitamin B12 receptor BtuB.

Biological process: Cobalamin biosynthesis
Effector: Adenosylcobalamin
Regulator family: RF00174
Regulog: Cobalamin - Shewanellaceae
